Curated chemical-gene interactions, Comparative Toxicogenomics Database
Organism: Homo sapiens

Interactions in context:
- the compound inhibits the reaction [Peroxynitrous Acid results in decreased activity of CBS protein] (PMID 19733148)

Compound: 4-hydroxyphenylacetic acid (MeSH C008070)
